Automatic matches of the figure's words to Homo sapiens gene names (unchecked): EOMES, CCR4, IL12A, ADO, CD46, IL15RA, DEXI, IL2, CR1, IL2RA, CFH, CLEC16A, IL15, CD2, CTLA4, TMED10, CD58, CLTCL1, CD86, LMAN2, TMED9, TMED2, CLTB, IRF8, CLEC2D

Caption: Blue fill indicates genes which are part of the Positive Regulation of Cytokine Production pathway, and red fill indicates genes which are part of the Regulation of T Cell Differentiation pathway as defined by GO Biological processes. Border colors denote the mode of gene-mapping: green (regulatory), blue (exonic), aqua (regulatory+exonic), red (eQTL PBMC), tan (regulatory+eQTL PBMC). No border color indicates the gene was a link added by StringDB.
Paper: The genetic diversity of multiple sclerosis risk among Hispanic and African American populations living in the United States. A.H. Beecham, et al. Mult Scler. ;26(11):1329-1339. PMC6994382, F2
Pathway figure: Gene-network for genes mapped to 16 variants which replicated in both Hispanics and African Americans
